Pathway: heme O biosynthesis
Organism: Corynebacterium glutamicum (strain R)

Class: Porphyrin-containing compound metabolism

Sub-pathway: heme O from protoheme
Step 1 of 1: Protoheme IX farnesyltransferase, gene ctaB (cgR_1623), UniProt A4QEE9, EC 2.5.1.141
  heme b + (2E,6E)-farnesyl diphosphate + H2O = Fe(II)-heme o + diphosphate [RHEA:28070]
  Location: Cell membrane; Multi-pass membrane protein
  Evidence for the pathway: by sequence model
